1-phosphatidylinositol-4,5-bisphosphate phosphodiesterase delta-1 (gene PLCD1, UniProt P10895, BMDBP00075)

Organism: Bos taurus
Type: enzyme
EC: 3.1.4.11
General function: Involved in calcium ion binding
Specific function: The production of the second messenger molecules diacylglycerol (DAG) and inositol 1,4,5-trisphosphate (IP3) is mediated by activated phosphatidylinositol-specific phospholipase C enzymes. Essential for trophoblast and placental development.

Associated metabolites:
Inositol 1,4,5-trisphosphate